Pathway figure: Pentose‐phosphate pathway (PPP)
Paper: Reassessing Transketolase Assays: Methodological Considerations for Detecting Functional Thiamine Deficiency. Katie A. Edwards, et al. Ann N Y Acad Sci. 2026 Mar 23;1557(1). PMC13007995, F3
Candidate Homo sapiens genes, from OCR of the figure and alias matching: DAP, G6PD, RPIA, TKT, GPI, RPE
Candidate Mus musculus genes, from OCR of the figure and alias matching: Ad, Dap, Rpia, Tkt, Tal, Rpe

Caption: An overview of the pentose‐phosphate pathway (PPP). In the oxidative phase of the PPP, glucose‐6‐phosphate (G6P) is irreversibly converted to 6‐phosphogluconolactone (6PGL) by glucose‐6‐phosphate dehydrogenase (G6PD), then to 6‐phosphogluconate (6PG) by 6‐phosphonogluconolactonase, and finally to ribulose‐5‐phosphate (Ru5P) by 6‐phosphogluconate dehydrogenase (6PGD), generating NADPH. In the nonoxidative phase, Ru5P is converted to ribose‐5‐phosphate (R5P) by ribose‐5‐phosphate isomerase (RPIA) or to xylulose‐5‐phosphate (X5P) by ribose‐5‐phosphate epimerase (RPE). Transketolase (TKT) catalyzes thiamine diphosphate (TDP)‐dependent carbon transfers in the nonoxidative phase, converting R5P and X5P to sedoheptulose‐7‐phosphate (S7P) and glyceraldehyde‐3‐phosphate (G3P), and erythrose‐4‐phosphate (E4P) and X5P to fructose‐6‐phosphate (F6P) and G3P, respectively. These products can feed back into glycolysis directly, or F6P can be converted back to G6P using glucose‐6‐phosphate isomerase (GPI) to feed back into either glycolysis or the oxidative phase of the PPP
